EC 2.4.2.1: purine-nucleoside phosphorylase (BRENDA) (part 5 of 13)
Reaction: purine deoxyribonucleoside + phosphate = purine + 2-deoxy-alpha-D-ribose 1-phosphate

Kikuchi, E.; Menendez, S.; Ozu, C.; Ohori, M.; Cordon-Cardo, C.; Logg, C.R.; Kasahara, N.; Bochner, B.H. Delivery of replication-competent retrovirus expressing Escherichia coli purine nucleoside phosphorylase increases the metabolism of the prodrug, fludarabine phosphate and suppresses the growth of bladder tumor xenografts (2007), Cancer Gene Ther., 14, 279-286.
Organisms: Escherichia coli
Application: medicine (delivery of replication-competent retrovirus expressing Escherichia coli purine nucleoside phosphorylase increases the metabolism of the prodrug, fludarabine phosphate and suppresses the growth of bladder tumor xenografts. Replication-competent retroviral vectors are a potentially efficient gene delivery method and replication-competent retroviral vector mediated PNP gene transfer and fludarabine phosphate treatment might be a novel and potentially therapeutic modality for bladder cancer)

Silva, R.G.; Nunes, J.E.; Canduri, F.; Borges, J.C.; Gava, L.M.; Moreno, F.B.; Basso, L.A.; Santos, D.S. Purine nucleoside phosphorylase: a potential target for the development of drugs to treat T-cell- and apicomplexan parasite-mediated diseases (2007), Curr. Drug Targets, 8, 413-422.
Organisms: Bos taurus, Homo sapiens, Plasmodium falciparum, Plasmodium lophurae, Toxoplasma gondii
Protein: PNP (P55859) [Bos taurus]; PNP (P00491) [Homo sapiens]; PNP (Q8T9Z7) [Plasmodium falciparum]
Substrates and products: 7-methylguanosine + phosphate -> 7-methylguanine + alpha-D-ribose 1-phosphate [Bos taurus]; deoxyguanosine + phosphate -> guanine + alpha-D-deoxyribose 1-phosphate [Bos taurus]; guanosine + phosphate <=> guanine + alpha-D-ribose 1-phosphate [Homo sapiens]; guanosine + phosphate -> guanine + alpha-D-ribose 1-phosphate [Bos taurus]; inosine + phosphate <=> hypoxanthine + alpha-D-ribose 1-phosphate [Homo sapiens]; inosine + phosphate -> hypoxanthine + alpha-D-ribose 1-phosphate [Bos taurus]
Inhibitors (-): immucillin-H [Homo sapiens, Plasmodium falciparum, Plasmodium lophurae, Toxoplasma gondii]
Ki: 0.000000072 mM for immucillin-H [Homo sapiens]
KM: 0.006 mM for guanine (recombinant erythrocyte enzyme) [Homo sapiens]; 0.0078 mM for Inosine [Bos taurus]; 0.012 mM for guanosine (recombinant erythrocyte enzyme) [Homo sapiens]; 0.016 mM for 7-methylguanosine [Bos taurus]; 0.018 mM for guanosine [Bos taurus]; 0.02 mM for deoxyguanosine [Bos taurus]; 0.03 mM for hypoxanthine (recombinant erythrocyte enzyme) [Homo sapiens]; 0.04 mM for Inosine (recombinant erythrocyte enzyme) [Homo sapiens]; 0.053 mM for phosphate [Bos taurus]; 4 mM for phosphate (recombinant erythrocyte enzyme) [Homo sapiens]
kcat: 2-8 s-1 for guanosine (recombinant erythrocyte enzyme) [Homo sapiens]; 20 s-1 for Inosine [Bos taurus]; 48 s-1 for guanine (recombinant erythrocyte enzyme) [Homo sapiens]; 56 s-1 for phosphate (recombinant erythrocyte enzyme) [Homo sapiens]; 56 s-1 for Inosine (recombinant erythrocyte enzyme) [Homo sapiens]; 110 s-1 for hypoxanthine (recombinant erythrocyte enzyme) [Homo sapiens]
Source tissue: erythrocyte [Homo sapiens]; liver [Homo sapiens]
Names used: bPNO [Bos taurus]; HsPNO [Homo sapiens]

Cacciapuoti, G.; Gorassini, S.; Mazzeo, M.F.; Siciliano, R.A.; Carbone, V.; Zappia, V.; Porcelli, M. Biochemical and structural characterization of mammalian-like purine nucleoside phosphorylase from the Archaeon Pyrococcus furiosus (2007), FEBS J., 274, 2482-2495.
Organisms: Pyrococcus furiosus
Protein: PF0853 (Q8U2I1)
Substrates and products: guanosine + phosphate -> guanine + alpha-D-ribose 1-phosphate; guanosine + phosphate -> guanine + alpha-D-ribose 1-phosphate (absolute specificity for inosine and guanosine); inosine + phosphate -> hypoxanthine + alpha-D-ribose 1-phosphate; inosine + phosphate -> hypoxanthine + alpha-D-ribose 1-phosphate (absolute specificity for inosine and guanosine)
KM: 0.122 mM for guanosine (80°C); 0.322 mM for Inosine (80°C); 0.322 mM for Inosine (80°C, pH 7.4)
kcat: 28.05 s-1 for guanosine (80°C); 84.19 s-1 for Inosine (80°C)
Specific activity: 0.0179 µmol/min/mg; 0.0179 µmol/min/mg (80°C, production of hypoxanthine)
Variants: C254S/C256S (reduced thermodynamic and kinetic stability of the mutant with respect to the wild-type PfPNP); C254S/C256S (Tm-value is 8°C lower than Tm-value of wild-type enzyme)
Subunits: hexamer (6 * 28977, calculated from sequence); hexamer (6 * 29000, SDS-PAGE); hexamer (6 * 29208, calculated from sequence)
Molecular weight: 28977 Da (6 * 28977, calculated from sequence); 29000 Da (6 * 29000, SDS-PAGE); 29208 Da (6 * 29208, calculated from sequence); 180000 Da (gel filtration)
Temperature optimum: 120 °C
Temperature range: 75-133 °C (75°C: about 55% of maximal activity, 133°C: about 50% of maximal activity)
Thermal stability: three pairs of intrasubunit disulfide bridges play a role in the stability of the enzyme against thermal inactivation; 100 °C (4 h, stable); 100 °C (4 h, stable, wild-type enzyme. Mutant enzyme C254S/C256S shows 38% residual activity after 4 h incubation); 102 °C (Tm-value for mutant enzyme C254S/C256S); 105 °C (half-life: 69 min); 105 °C (half-life: 69 min for wild-type enzyme, 35.5 min for mutant enzyme C254S/C256S); 110 °C (Tm-value is 110°C, half-life: 12 min); 110 °C (half-life: 12 min, Tm-value 110°C increases to 120°C in the presence of 100 mM phosphate, wild-type enzyme); 115 °C (half-life: 5 min); 115 °C (half-life: 5 min, wild-type enzyme); 120 °C (Tm-value in presence of 100 mM phosphate); 120 °C (Tm-value 110°C increases to 120°C in the presence of 100 mM phosphate, wild-type enzyme)
Stability: limited proteolysis indicated that the only proteolytic cleavage site is localized in the C-terminal region; phosphate is able to increase the already high stability of PfPNP toward SDS; remarkable SDS-resistance, enzyme remains fully active after 30 min in 2% SDS at 50°C and retains 60% residual activity after 5 min at 90°C
Organic solvents: SDS (2%, the enzyme remains fully active after 30 min incubation at 50°C and still retains 60% residual activity after 5 min incubation at 90°C. Phosphate is able to increase the already high stability of PfPNP toward the detergent)
Cloning: expressed in Escherichia coli; expression in Escherichia coli
Purification: recombinant
Names used: PfPNP

Chaudhary, K.; Ting, L.M.; Kim, K.; Roos, D.S. Toxoplasma gondii purine nucleoside phosphorylase biochemical characterization, inhibitor profiles, and comparison with the Plasmodium falciparum ortholog (2006), J. Biol. Chem., 281, 25652-25658.
Organisms: Plasmodium falciparum, Toxoplasma gondii
Protein: PNP (Q8T9Z7) [Plasmodium falciparum]; PNP (Q2HXR2) [Toxoplasma gondii]
Substrates and products: 5'-methylthioadenosine + phosphate -> adenine + 5-methylthio-alpha-D-ribose 1-phosphate [Plasmodium falciparum, Toxoplasma gondii]; 5'-methylthioinosine + phosphate -> hypoxanthine + 5-methylthio-alpha-D-ribose 1-phosphate (very low activity) [Toxoplasma gondii]; 5'-methylthioinosine + phosphate -> hypoxanthine + 5-methylthio-alpha-D-ribose 1-phosphate (ver low activity) [Plasmodium falciparum]; deoxyinosine + phosphate -> hypoxanthine + alpha-D-deoxyribose 1-phosphate [Plasmodium falciparum, Toxoplasma gondii]; guanosine + phosphate -> guanine + alpha-D-ribose 1-phosphate [Plasmodium falciparum, Toxoplasma gondii]; inosine + phosphate -> hypoxanthine + alpha-D-ribose 1-phosphate [Plasmodium falciparum, Toxoplasma gondii]; uridine + phosphate -> ? [Plasmodium falciparum]
Inhibitors (-): 5'-methylthio-immucillin-H [Plasmodium falciparum]; deoxyimmucillin-H [Plasmodium falciparum, Toxoplasma gondii]; immucillin-G [Plasmodium falciparum, Toxoplasma gondii]; immucillin-H [Plasmodium falciparum, Toxoplasma gondii]; insensitive to methylthio-immucillin-H [Toxoplasma gondii]
Ki: 0.0000006 mM for immucillin-H (pH 7.4, equilibrium inhibition constant) [Plasmodium falciparum]; 0.0000009 mM for immucillin-G (pH 7.4, equilibrium inhibition constant) [Plasmodium falciparum]; 0.00000189 mM for immucillin-G (pH 7.4, equilibrium inhibition constant) [Toxoplasma gondii]; 0.00000203 mM for immucillin-H (pH 7.4, equilibrium inhibition constant) [Toxoplasma gondii]; 0.0000027 mM for 5'-methylthio-immucillin-H (pH 7.4, equilibrium inhibition constant) [Plasmodium falciparum]; 0.0000074 mM for deoxyimmucillin-H (pH 7.4, equilibrium inhibition constant) [Plasmodium falciparum]; 0.00001 mM for deoxyimmucillin-H (pH 7.4, equilibrium inhibition constant) [Toxoplasma gondii]; 0.000029 mM for immucillin-H (pH 7.4, inhibition constant during slow-onset phase) [Plasmodium falciparum]; 0.00013 mM for deoxyimmucillin-H (pH 7.4, inhibition constant during slow-onset phase) [Plasmodium falciparum]; 0.000346 mM for immucillin-G (pH 7.4, inhibition constant during slow-onset phase) [Toxoplasma gondii]; 0.00045 mM for immucillin-H (pH 7.4, inhibition constant during slow-onset phase) [Toxoplasma gondii]; 0.000682 mM for deoxyimmucillin-H (pH 7.4, inhibition constant during slow-onset phase) [Toxoplasma gondii]
KM: 0.0047 mM for Inosine (pH 7.4) [Plasmodium falciparum]; 0.0094 mM for guanosine (pH 7.4) [Plasmodium falciparum, Toxoplasma gondii]; 0.0106 mM for 5'-methylthioadenosine (pH 7.4) [Plasmodium falciparum]; 0.0131 mM for Inosine (pH 7.4) [Toxoplasma gondii]; 0.0319 mM for 5'-methylthioadenosine (pH 7.4) [Toxoplasma gondii]; 0.091 mM for deoxyinosine (pH 7.4) [Plasmodium falciparum]; 0.115 mM for uridine (pH 7.4) [Plasmodium falciparum]; 0.259 mM for deoxyinosine (pH 7.4) [Toxoplasma gondii]
kcat: 0.027 s-1 for 5'-methylthioadenosine (pH 7.4) [Toxoplasma gondii]; 0.09 s-1 for uridine (pH 7.4) [Plasmodium falciparum]; 0.48 s-1 for deoxyinosine (pH 7.4) [Toxoplasma gondii]; 0.89 s-1 for deoxyinosine (pH 7.4) [Plasmodium falciparum]; 1.1 s-1 for Inosine (pH 7.4) [Plasmodium falciparum]; 2.6 s-1 for Inosine (pH 7.4) [Toxoplasma gondii]; 2.6 s-1 for guanosine (pH 7.4) [Plasmodium falciparum]; 2.6 s-1 for 5'-methylthioadenosine (pH 7.4) [Plasmodium falciparum]; 3.6 s-1 for guanosine (pH 7.4) [Toxoplasma gondii]
Source tissue: tachyzoite [Toxoplasma gondii]
Cloning: expression in Escherichia coli [Toxoplasma gondii]
Purification: recombinant [Toxoplasma gondii]
Names used: PfPNP [Plasmodium falciparum]; TgPNP [Toxoplasma gondii]

Toro, A.; Grunebaum, E. TAT-mediated intracellular delivery of purine nucleoside phosphorylase corrects its deficiency in mice (2006), J. Clin. Invest., 116, 2717-2726.
Organisms: Homo sapiens
Protein: PNP (P00491)
Substrates and products: inosine + phosphate -> hypoxanthine + alpha-D-ribose 1-phosphate
Cloning: trans-activator of transcription-mediated long-term intracellular delivery of purine nucleoside phosphorylase corrects its deficiency in mice
Purification: recombinant
Application: medicine (trans-activator of transcription-mediated long-term intracellular delivery of purine nucleoside phosphorylase corrects its deficiency in mice)

Semeraro, T.; Lossani, A.; Botta, M.; Ghiron, C.; Alvarez, R.; Manetti, F.; Mugnaini, C.; Valensin, S.; Focher, F.; Corelli, F. Simplified analogues of immucillin-G retain potent human purine nucleoside phosphorylase inhibitory activity (2006), J. Med. Chem., 49, 6037-6045.
Organisms: Homo sapiens
Protein: PNP (P00491)
Substrates and products: deoxyguanosine + phosphate -> guanine + alpha-D-deoxyribose 1-phosphate
Inhibitors (-): 2-amino-1,5-dihydro-7-[[(2S)-2-(aminomethyl)-1-pyrrolidinyl]-methyl]-4H-pyrrolo[3,2-d]pyrimidin-4-one (IC50: 600 nM); 2-amino-1,5-dihydro-7-[[(2S)-2-(hydroxymethyl)-1-pyrrolidinyl]methyl]-4H-pyrrolo[3,2-d]pyrimidin-4-one (acetic acid salt, IC50: 4.0 nM); 2-amino-1,5-dihydro-7-[[[2-(hydroxy)ethyl]amino]methyl]-4H-pyrrolo[3,2-d]pyrimidin-4-one (IC50: 20 nM); 2-amino-7-[[(2-hydroxyethyl)(methyl)amino]methyl]-3,5-dihydro-4H-pyrrolo[3,2-d]pyrimidin-4-one (IC50: 60 nM); 2-amino-7-[[(2R)-2-(hydroxymethyl)pyrrolidin-1-yl]methyl]-3,5-dihydro-4H-pyrrolo[3,2-d]pyrimidin-4-one (IC50: 620 nM); 2-amino-7-[[(2S)-2-(methoxymethyl)pyrrolidin-1-yl]methyl]-3,5-dihydro-4H-pyrrolo[3,2-d]pyrimidin-4-one (IC50: 600 nM); 2-amino-7-[[(2S,4R)-4-hydroxy-2-(hydroxymethyl)pyrrolidin-1-yl]methyl]-3,5-dihydro-4H-pyrrolo[3,2-d]pyrimidin-4-one (IC50: 2 nM); 2-amino-7-[[3-(hydroxymethyl)piperidin-1-yl]methyl]-3,5-dihydro-4H-pyrrolo[3,2-d]pyrimidin-4-one (IC50: 0.004 mM); 2-amino-7-[[bis(2-hydroxyethyl)amino]methyl]-3,5-dihydro-4H-pyrrolo[3,2-d]pyrimidin-4-one (IC50: 5 nM); 2-amino-7-[[ethyl(2-hydroxyethyl)amino]methyl]-3,5-dihydro-4H-pyrrolo[3,2-d]pyrimidin-4-one (IC50: 220 nM)
Ki: 0.000001 mM for 2-amino-7-[[(2S,4R)-4-hydroxy-2-(hydroxymethyl)pyrrolidin-1-yl]methyl]-3,5-dihydro-4H-pyrrolo[3,2-d]pyrimidin-4-one; 0.0000018 mM for 2-amino-7-[[3-(hydroxymethyl)piperidin-1-yl]methyl]-3,5-dihydro-4H-pyrrolo[3,2-d]pyrimidin-4-one; 0.000002 mM for 2-amino-1,5-dihydro-7-[[(2S)-2-(hydroxymethyl)-1-pyrrolidinyl]methyl]-4H-pyrrolo[3,2-d]pyrimidin-4-one (37°C, pH 7.0, acetic acid salt); 0.0000025 mM for 2-amino-7-[[bis(2-hydroxyethyl)amino]methyl]-3,5-dihydro-4H-pyrrolo[3,2-d]pyrimidin-4-one; 0.0000102 mM for 2-amino-1,5-dihydro-7-[[[2-(hydroxy)ethyl]amino]methyl]-4H-pyrrolo[3,2-d]pyrimidin-4-one (37°C, pH 7.0); 0.0000306 mM for 2-amino-7-[[(2-hydroxyethyl)(methyl)amino]methyl]-3,5-dihydro-4H-pyrrolo[3,2-d]pyrimidin-4-one; 0.0001122 mM for 2-amino-7-[[ethyl(2-hydroxyethyl)amino]methyl]-3,5-dihydro-4H-pyrrolo[3,2-d]pyrimidin-4-one; 0.000306 mM for 2-amino-1,5-dihydro-7-[[(2S)-2-(aminomethyl)-1-pyrrolidinyl]-methyl]-4H-pyrrolo[3,2-d]pyrimidin-4-one (37°C, pH 7.0); 0.0003061 mM for 2-amino-7-[[(2S)-2-(methoxymethyl)pyrrolidin-1-yl]methyl]-3,5-dihydro-4H-pyrrolo[3,2-d]pyrimidin-4-one; 0.0003163 mM for 2-amino-7-[[(2R)-2-(hydroxymethyl)pyrrolidin-1-yl]methyl]-3,5-dihydro-4H-pyrrolo[3,2-d]pyrimidin-4-one
IC50: 0.000002 mM for 2-amino-7-[[(2S,4R)-4-hydroxy-2-(hydroxymethyl)pyrrolidin-1-yl]methyl]-3,5-dihydro-4H-pyrrolo[3,2-d]pyrimidin-4-one (IC50: 2 nM); 0.000004 mM for 2-amino-1,5-dihydro-7-[[(2S)-2-(hydroxymethyl)-1-pyrrolidinyl]methyl]-4H-pyrrolo[3,2-d]pyrimidin-4-one (acetic acid salt, IC50: 4.0 nM); 0.000005 mM for 2-amino-7-[[bis(2-hydroxyethyl)amino]methyl]-3,5-dihydro-4H-pyrrolo[3,2-d]pyrimidin-4-one (IC50: 5 nM); 0.00002 mM for 2-amino-1,5-dihydro-7-[[[2-(hydroxy)ethyl]amino]methyl]-4H-pyrrolo[3,2-d]pyrimidin-4-one (IC50: 20 nM); 0.00006 mM for 2-amino-7-[[(2-hydroxyethyl)(methyl)amino]methyl]-3,5-dihydro-4H-pyrrolo[3,2-d]pyrimidin-4-one (IC50: 60 nM); 0.00022 mM for 2-amino-7-[[ethyl(2-hydroxyethyl)amino]methyl]-3,5-dihydro-4H-pyrrolo[3,2-d]pyrimidin-4-one (IC50: 220 nM); 0.0006 mM for 2-amino-1,5-dihydro-7-[[(2S)-2-(aminomethyl)-1-pyrrolidinyl]-methyl]-4H-pyrrolo[3,2-d]pyrimidin-4-one (IC50: 600 nM); 0.0006 mM for 2-amino-7-[[(2S)-2-(methoxymethyl)pyrrolidin-1-yl]methyl]-3,5-dihydro-4H-pyrrolo[3,2-d]pyrimidin-4-one (IC50: 600 nM); 0.00062 mM for 2-amino-7-[[(2R)-2-(hydroxymethyl)pyrrolidin-1-yl]methyl]-3,5-dihydro-4H-pyrrolo[3,2-d]pyrimidin-4-one (IC50: 620 nM); 0.004 mM for 2-amino-7-[[3-(hydroxymethyl)piperidin-1-yl]methyl]-3,5-dihydro-4H-pyrrolo[3,2-d]pyrimidin-4-one (IC50: 0.004 mM)
Names used: hPNP

Nunez, S.; Wing, C.; Antoniou, D.; Schramm, V.L.; Schwartz, S.D. Insight into catalytically relevant correlated motions in human purine nucleoside phosphorylase (2006), J. Phys. Chem. A, 110, 463-472.
Organisms: Homo sapiens
Protein: PNP (P00491)
Substrates and products: guanosine + phosphate -> guanine + alpha-D-ribose 1-phosphate (insight into catalytically relevant correlated motions in human purine nucleoside phosphorylase)
Inhibitors (-): immucillin-H
Variants: F159G (mutant displays a strong increase in KM and modest decrease in kcat); F200G (mutant displays a strong increase in KM and modest decrease in kcat)
Names used: hPNP

Gherardi, A.; Peyrol, S.; Sarciron, M.E. Toxoplasma gondii: localization of purine nucleoside phosphorylase activity in vitro and in vivo by electron microscopy (2005), Med. Mol. Morphol., 38, 251-255.
Organisms: Toxoplasma gondii, Toxoplasma gondii ME49
Protein: PNP (Q2HXR2) [Toxoplasma gondii, Toxoplasma gondii ME49]
Localisation: cytoplasm [Toxoplasma gondii]; for both bradyzoites and tachyzoites, localization neither in the nucleus nor in cytoplasmic organelles can be detected [Toxoplasma gondii]
Source tissue: bradyzoite [Toxoplasma gondii]; tachyzoite [Toxoplasma gondii]
Names used: PNP [Toxoplasma gondii]

Parker, W.B.; Allan, P.W.; Ealick, S.E.; Sorscher, E.J.; Hassan, A.E.; Silamkoti, A.V.; Fowler, A.T.; Waud, W.R.; Secrist, J.A. Design and evaluation of 5-modified nucleoside analogs as prodrugs for an E. coli purine nucleoside phosphorylase mutant (2005), Nucleosides Nucleotides Nucleic Acids, 24, 387-392.
Organisms: Escherichia coli
Protein: mutant enzyme M64V
Natural substrates and products: 2-fluoro-2-deoxyadenosine + phosphate -> ? (a toxic prodrug); 9-[2-deoxy-beta-D-ribofuranosyl]-6-methylpurine + phosphate -> ? (a toxic prodrug); 9-[6-deoxy-beta-L-talofuranosyl]-2-fluoro-adenine + phosphate -> ? (a toxic prodrug, substrate of enzyme mutant M64V, the drug product has anti-tumor activity); 9-[6-deoxy-beta-L-talofuranosyl]-6-methylpurine + phosphate -> ? (a toxic prodrug, substrate of enzyme mutant M64V, the drug product has anti-tumor activity); 9-[beta-D-arabinofuranosyl]-2-fluoro-adenine + phosphate -> ? (a toxic prodrug); 9-[beta-L-lyxofuranosyl]-2-fluoro-adenine + phosphate -> ? (a toxic prodrug, substrate of enzyme mutant M64V, the drug product has anti-tumor activity)
Substrates and products: 9-[6-deoxy-alpha-L-talofuranosyl]-2-F-adenine + phosphate -> ?; 9-[6-deoxy-alpha-L-talofuranosyl]-6-methylpurine + phosphate -> ?; 9-[6-deoxy-beta-L-talofuranosyl]-2-fluoro-adenine + phosphate -> ? (a toxic prodrug, substrate of enzyme mutant M64V); 9-[6-deoxy-beta-L-talofuranosyl]-6-methylpurine + phosphate -> ? (a toxic prodrug, substrate of enzyme mutant M64V, liberation of methylpurine); 9-[alpha-L-lyxofuranosyl]-2-F-adenine + phosphate -> ?; 9-[beta-L-lyxofuranosyl]-2-fluoro-adenine + phosphate -> ? (a toxic prodrug, substrate of enzyme mutant M64V)
Specific activity: 0.015 µmol/min/mg (wild-type enzyme, substrate 9-[6-deoxy-beta-L-talofuranosyl]-6-methylpurine); 0.0167 µmol/min/mg (mutant M64V, substrate 9-[beta-D-arabinofuranosyl]-2-fluoro-adenine); 0.02 µmol/min/mg (wild-type enzyme, substrate 9-[beta-D-arabinofuranosyl]-2-fluoro-adenine); 0.13 µmol/min/mg (wild-type enzyme, substrate 9-[6-deoxy-beta-L-talofuranosyl]-2-fluoro-adenine); 0.567 µmol/min/mg (wild-type enzyme, substrate 9-[2-deoxy-beta-D-ribofuranosyl]-6-methylpurine); 1.43 µmol/min/mg (mutant M64V, substrate 9-[6-deoxy-beta-L-talofuranosyl]-6-methylpurine); 4 µmol/min/mg (mutant M64V, substrate 9-[6-deoxy-beta-L-talofuranosyl]-2-fluoro-adenine); 7.3 µmol/min/mg (wild-type enzyme, substrate 2-fluoro-2'-deoxyadenosine); 8.83 µmol/min/mg (wild-type enzyme, substrate 9-[2-deoxy-beta-D-ribofuranosyl]-6-methylpurine); 9.83 µmol/min/mg (mutant M64V, substrate 9-[2-deoxy-beta-D-ribofuranosyl]-6-methylpurine); 23.3 µmol/min/mg (mutant M64V, substrate 9-[2-deoxy-beta-D-ribofuranosyl]-6-methylpurine); 26.67 µmol/min/mg (mutant M64V, substrate 2-fluoro-2'-deoxyadenosine)
Variants: M64V (mutant enzyme is able to cleave numerous 5-modified nucleoside analogs with much greater efficiency than the wild-type enzyme); M64V (naturally occuring mutant, the mutant enzyme is able to cleave numerous 5-modified nucleoside analogs with much greater efficiency than the wild-type enzyme)
Names used: purine nucleoside phosphorylase

Wierzchowski, J.; Stepniak, K.; Bzowska, A.; Shugar, D. Spectroscopic and kinetic studies of interactions of calf spleen purine nucleoside phosphorylase with 8-azaguanine, and its 9-(2-phosphonylmethoxyethyl) derivative (2005), Nucleosides Nucleotides Nucleic Acids, 24, 459-464.
Organisms: Bos taurus
Substrates and products: 7-methyladenosine + phosphate -> 7-methyladenine + alpha-D-ribose 1-phosphate; 8-azaguanine + alpha-D-ribose 1-phosphate -> 8-azaguanosine + phosphate
Inhibitors (-): 9-(2-phosphonylmethoxyethyl)-8-azaguanine (competitive versus 8-azaguanine and alpha-D-ribose 1-phosphate)
KM: 0.09 mM for 8-Azaguanine (pH 5.9); 0.7 mM for 8-Azaguanine (pH 8)
Source tissue: spleen

Wielgus-Kutrowska, B.; Bzowska, A. Kinetic properties of Cellulomonas sp. purine nucleoside phosphorylase with typical and non-typical substrates: implications for the reaction mechanism (2005), Nucleosides Nucleotides Nucleic Acids, 24, 471-476.
Organisms: Cellulomonas sp.
Substrates and products: 7-methylguanosine + phosphate <=> 7-methylguanine + alpha-D-ribose 1-phosphate; guanine + alpha-D-ribose 1-phosphate -> guanosine + phosphate; inosine + phosphate <=> hypoxanthine + alpha-D-ribose 1-phosphate
Inhibitors (-): alpha-D-ribose 1-phosphate (mixed inhibition); guanine (competitive versus phosphate and inosine); guanosine (uncompetitive inhibition of alpha-D-ribose 1-phosphate); phosphate (uncompetitive versus guanine)
Ki: 0.0025 mM for guanine (versus phosphate); 0.0036 mM for guanine (versus inosine); 0.8 mM for guanosine (versus alpha-D-ribose 1-phosphate); 4.7 mM for phosphate (versus guanine)

Modrak-Wojcik, A.; Stepniak, K.; Akoev, V.; Zolkiewski, M.; Bzowska, A. Molecular architecture of E. coli purine nucleoside phosphorylase studied by analytical ultracentrifugation and CD spectroscopy (2006), Protein Sci., 15, 1794-1800.
Organisms: Escherichia coli
Subunits: hexamer (irrespective of protein concentration, ionic strength, temperature, presence of substrates, or destabilizing factors, the only active enzyme form is a hexamer)
Molecular weight: 150000 Da (sedimentation equilibrium analysis)

Taylor, E.A.; Rinaldo-Matthis, A.; Li, L.; Ghanem, M.; Hazleton, K.Z.; Cassera, M.B.; Almo, S.C.; Schramm, V.L. Anopheles gambiae purine nucleoside phosphorylase: catalysis, structure, and inhibition (2007), Biochemistry, 46, 12405-12415.
Organisms: Anopheles gambiae, Homo sapiens, Plasmodium falciparum
Protein: pnp (A4Q998) [Anopheles gambiae]; PNP (P00491) [Homo sapiens]
Substrates and products: 2'-deoxyguanosine + phosphate -> guanine + 2-deoxy-alpha-D-ribose 1-phosphate [Anopheles gambiae]; 2'-deoxyinosine + phosphate -> alpha-D-2-deoxyribose 1-phosphate + hypoxanthine [Anopheles gambiae]; guanosine + phosphate -> guanine + alpha-D-ribose 1-phosphate [Anopheles gambiae]; inosine + phosphate -> hypoxanthine + alpha-D-ribose 1-phosphate [Plasmodium falciparum, Homo sapiens, Anopheles gambiae]; no activity is detected for adenosine or 2'-deoxyadenosine [Anopheles gambiae]
KM: 0.05 mM for 2'-deoxyguanosine [Anopheles gambiae]; 0.187 mM for guanosine [Anopheles gambiae]; 0.19 mM for 2'-deoxyinosine [Anopheles gambiae]; 0.585 mM for Inosine [Anopheles gambiae]
kcat: 1 s-1 for guanosine [Anopheles gambiae]; 5.4 s-1 for 2'-deoxyguanosine [Anopheles gambiae]; 41 s-1 for Inosine [Anopheles gambiae]; 54 s-1 for 2'-deoxyinosine [Anopheles gambiae]
Crystal structure: crystal structure of AgPNP is determined in complex with 5'-deaza-1'-aza-2'-deoxy-1'-(9-methylene)-immucillin-H and phosphate to a resolution of 2.2 A [Anopheles gambiae]
Cloning: expression in Escherichia coli [Anopheles gambiae]
Names used: AgPNP [Anopheles gambiae]; HsPNP [Homo sapiens]; PfPNP [Plasmodium falciparum]

Wielgus-Kutrowska, B.; Antosiewicz, J.M.; Dlgosz, M.; Holy, A.; Bzowska, A. Towards the mechanism of trimeric purine nucleoside phosphorylases: Stopped-flow studies of binding of multisubstrate analogue inhibitor - 2-amino-9-[2-(phosphonomethoxy)ethyl]-6-sulfanylpurine (2007), Biophys. Chem., 125, 260-268.
Organisms: Cellulomonas sp.
Inhibitors (-): 2-amino-9-[2-(phosphonomethoxy)ethyl]-6-sulfanylpurine binding of multisubstrate analogue inhibitor to trimeric PNPs is a one-step process

Saen-Oon, S.; Ghanem, M.; Schramm, V.L.; Schwartz, S.D. Remote mutations and active site dynamics correlate with catalytic properties of purine nucleoside phosphorylase (2008), Biophys. J., 94, 4078-4088.
Organisms: Homo sapiens
Protein: PNP (P00491)
Variants: mutations remote from, but linked by dynamic motion to, the catalytic site of hPNP alter at least one promoting vibration and the catalytic properties of the enzyme
Names used: hPNP

Li, X.; Jiang, X.; Li, H.; Ren, D. Purine nucleoside phosphorylase from Pseudoalteromonas sp. Bsi590: molecular cloning, gene expression and characterization of the recombinant protein (2008), Extremophiles, 12, 325-333.
Organisms: Escherichia coli, Pseudoalteromonas sp., Pseudoalteromonas sp. Bsi590
Protein: deoD (A3F8V1) (Bsi590) [Pseudoalteromonas sp., Pseudoalteromonas sp. Bsi590]
Substrates and products: 2'-deoxy-6-methylpurine nucleoside + phosphate -> ? (13.2% of the activity with inosine) [Pseudoalteromonas sp., Pseudoalteromonas sp. Bsi590]; 2'-deoxyadenosine + phosphate -> adenine + 2-deoxy-alpha-D-ribose 1-phosphate (13.4% of the activity with inosine) [Pseudoalteromonas sp.]; 2'-deoxyguanosine + phosphate -> guanine + 2-deoxy-alpha-D-ribose 1-phosphate (3.7% of the activity with inosine) [Pseudoalteromonas sp., Pseudoalteromonas sp. Bsi590]; adenosine + phosphate -> adenine + alpha-D-ribose 1-phosphate (15.4% of the activity with inosine) [Pseudoalteromonas sp., Pseudoalteromonas sp. Bsi590]; arabinofuranosyladenine + phosphate -> ? (4.3% of the activity with inosine) [Pseudoalteromonas sp.]; guanosine + phosphate -> guanine + alpha-D-ribose 1-phosphate (55.8% of the activity with inosine) [Pseudoalteromonas sp., Pseudoalteromonas sp. Bsi590]; inosine + phosphate -> hypoxanthine + alpha-D-ribose 1-phosphate [Escherichia coli, Pseudoalteromonas sp., Pseudoalteromonas sp. Bsi590]
KM: 0.21 mM for phosphate [Pseudoalteromonas sp.]; 0.32 mM for Inosine (37°C) [Escherichia coli]; 0.34 mM for phosphate (37°C) [Escherichia coli]; 0.67 mM for Inosine [Pseudoalteromonas sp.]; 0.83 mM for Inosine (50°C) [Escherichia coli]
kcat: 44.93 s-1 for phosphate (37°C) [Escherichia coli]; 44.93 s-1 for Inosine (37°C) [Escherichia coli]; 104.9 s-1 for phosphate (50°C) [Escherichia coli]; 104.9 s-1 for Inosine (50°C) [Escherichia coli]; 113.6 s-1 for phosphate [Pseudoalteromonas sp.]; 113.6 s-1 for Inosine [Pseudoalteromonas sp.]
Subunits: x * 29000, SDS-PAGE [Pseudoalteromonas sp.]; x * 25018, calculated from sequence [Pseudoalteromonas sp.]
Molecular weight: 25018 Da (x * 25018, calculated from sequence) [Pseudoalteromonas sp.]; 29000 Da (x * 29000, SDS-PAGE) [Pseudoalteromonas sp.]
pH optimum: 8-10 [Pseudoalteromonas sp.]
Temperature optimum: 30-35 °C [Pseudoalteromonas sp.]; 60 °C [Escherichia coli]
Temperature range: 15-50 °C (15°C: about 45% of maximal activity, 50°C: about 45% of maximal activity) [Pseudoalteromonas sp.]; 25-70 °C (25°C: about 40% of maximal activity, 70°C: about 60% of maximal activity) [Escherichia coli]
pH stability: 10 (stable for 2.5 h) [Pseudoalteromonas sp.]
Thermal stability: 37 °C (30 min, stable up to) [Pseudoalteromonas sp.]; 42 °C (30 min, 26% loss of activity) [Pseudoalteromonas sp.]; 50 °C (30 min, 15% loss of activity) [Escherichia coli]; 50 °C (after 1 h of incubation at 50°C with 0.5 M KCl and 1 M KCl, the enzyme activities still retaines 81% and 38%, respectively. It is inactivated without KCl) [Pseudoalteromonas sp.]; 65 °C (30 min, complete inactivation) [Escherichia coli]
Cloning: expressed in Escherichia coli [Pseudoalteromonas sp.]
Names used: EcPNP [Escherichia coli]; PiPNP [Pseudoalteromonas sp.]

Pereira, H.M.; Berdini, V.; Cleasby, A.; Garratt, R.C. Crystal structure of calf spleen purine nucleoside phosphorylase complexed to a novel purine analogue (2007), FEBS Lett., 581, 5082-5086.
Organisms: Bos taurus
Protein: PNP (P55859)
Inhibitors (-): 4-imino-7-methyl-1,2,3,4-tetrahydropyrazolo [1,5-a] [1,3,5] triazin-2-one
Source tissue: spleen
Crystal structure: enzyme/inhibitor complex
Names used: bovPNP

Rinaldo-Matthis, A.; Murkin, A.S.; Ramagopal, U.A.; Clinch, K.; Mee, S.P.; Evans, G.B.; Tyler, P.C.; Furneaux, R.H.; Almo, S.C.; Schramm, V.L. L-Enantiomers of transition state analogue inhibitors bound to human purine nucleoside phosphorylase (2008), J. Am. Chem. Soc., 130, 842-844.
Organisms: Homo sapiens
Protein: PNP (P00491)
Inhibitors (-): L-4'-deaza-1'-aza-2'-deoxy-1'-(9-methylene)-immucillin-H; L-immucillin-H
Crystal structure: cocrystallization of L-immucillin-H and 4'-deaza-1'-aza-2'-deoxy-1'-(9-methylene)-immucillin-H with the enzyme and phosphate. The structures with L-immucillin-H and 4'-deaza-1'-aza-2'-deoxy-1'-(9-methylene)-immucillin-H are solved to 2.9 A and 2.1 A resolution, respectively
Names used: PNP

Mason, J.M.; Murkin, A.S.; Li, L.; Schramm, V.L.; Gainsford, G.J.; Skelton, B.W. A beta-fluoroamine inhibitor of purine nucleoside phosphorylase (2008), J. Med. Chem., 51, 5880-5884.
Organisms: Homo sapiens
Inhibitors (-): (3R,4R)-1-((9-deazahypoxanthin-9-yl)methyl)-4-fluoro-4-hydroxymethyl pyrrolidin-3-ol; (3S,4S)-1-((9-deazahypoxanthin-9-yl)methyl)-4-fluoro-4-hydroxymethyl pyrrolidin-3-ol; 4'-deaza-1'-aza-2'-deoxy-1'-(9-methylene)-immucillin-H; cis-1-((9-deazahypoxanthin-9-yl)methyl)-4-fluoro-4-hydroxymethylpyrrolidin-3-ol; L-4'-deaza-1'-aza-2'-deoxy-1'-(9-methylene)-immucillin-H
Ki: 0.000000011 mM for 4'-deaza-1'-aza-2'-deoxy-1'-(9-methylene)-immucillin-H (overall dissociation constant); 0.000000032 mM for (3S,4S)-1-((9-deazahypoxanthin-9-yl)methyl)-4-fluoro-4-hydroxymethyl pyrrolidin-3-ol (overall dissociation constant); 0.000000066 mM for cis-1-((9-deazahypoxanthin-9-yl)methyl)-4-fluoro-4-hydroxymethylpyrrolidin-3-ol (overall dissociation constant); 0.00000038 mM for L-4'-deaza-1'-aza-2'-deoxy-1'-(9-methylene)-immucillin-H (slow-onset binding constant); 0.00000182 mM for (3R,4R)-1-((9-deazahypoxanthin-9-yl)methyl)-4-fluoro-4-hydroxymethyl pyrrolidin-3-ol (overall dissociation constant)

Wierzchowski, J.; Iwanska, B.; Bzowska, A.; Shugar, D. Interactions of calf spleen purine nucleoside phosphorylase with formycin B and its aglycone - spectroscopic and kinetic studies (2007), Nucleosides Nucleotides Nucleic Acids, 26, 849-854.
Organisms: Bos taurus
Protein: calf
Substrates and products: 7-methylguanosine + phosphate -> 7-methylguanine + alpha-D-ribose 1-phosphate; 8-azaguanine + alpha-D-ribose 1-phosphate -> 8-azaguanosine + phosphate
Inhibitors (-): 7-ketopyrazolo[4,3-d]pyrimidine (inhibits phosphorolysis of 7-methylguanosine uncompetitively, inhibits synthesis of 8-azaguanosine competitively); 7KPP (non-substrate inhibitor of both the phosphorolytic and reverse synthetic pathways, inhibits synthesis of 8-azaguanosine from 8-azaguanine competitively); formycin B (inhibits phosphorolysis of 7-methylguanosine uncompetitively; weak, uncompetitive inhibitor. Formycin B forms a weakly fluorescent complex with the enzyme)
Ki: 0.002 mM for 7-ketopyrazolo[4,3-d]pyrimidine (pH 7.3, concentration of the substrate 8-azaguanosine is 0.005-0.05 mM); 0.0028-0.0035 mM for 7-ketopyrazolo[4,3-d]pyrimidine (pH 6.5, concentration of the substrate 8-azaguanosine is 0.05-0.25 mM); 0.0036 mM for 7-ketopyrazolo[4,3-d]pyrimidine (pH 7.9, concentration of the substrate 8-azaguanosine is 0.005-0.05 mM); 0.0037 mM for 7-ketopyrazolo[4,3-d]pyrimidine (pH 8.2, concentration of the substrate 8-azaguanosine is 0.005-0.05 mM); 0.0042 mM for 7-ketopyrazolo[4,3-d]pyrimidine (pH 8.2, concentration of the substrate 8-azaguanosine is 0.005-0.05 mM); 0.038 mM for 7-ketopyrazolo[4,3-d]pyrimidine (pH 6.0, concentration of the substrate 7-methylguanosine is 0.032 mM); 0.054 mM for 7-ketopyrazolo[4,3-d]pyrimidine (pH 7.0, concentration of the substrate 7-methylguanosine is 0.03 mM); 0.073 mM for 7-ketopyrazolo[4,3-d]pyrimidine (pH 7.0, concentration of the substrate 7-methylguanosine is 0.122 mM); 0.093 mM for 7-ketopyrazolo[4,3-d]pyrimidine (pH 8.0, concentration of the substrate 7-methylguanosine is 0.032 mM); 0.1 mM for formycin B (inhibition of phosphorolysis of 7-methylguanosine); 0.1 mM for formycin B (phosphorolysis of 7-methylguanosine)
IC50: 0.002-0.004 mM for 7KPP (synthesis of 8-azaguanosine from 8-azaguanine); 0.035-0.1 mM for 7KPP (phosphorolysis of 7-methylguanosine); 0.098 mM for 7-ketopyrazolo[4,3-d]pyrimidine (pH 7.0, concentration of the substrate 7-methylguanosine is 0.03 mM); 0.098 mM for 7-ketopyrazolo[4,3-d]pyrimidine (pH 7.0, concentration of the substrate 7-methylguanosine is 0.122 mM)
Source tissue: spleen
Names used: PNP